# Excitatory amino acid transporter 2
Class: transporter
Family: Glutamate transporter subfamily
Genes: human SLC1A2; mouse Slc1a2; rat Slc1a2

Ligands:
1. (R)-AS-1 (allosteric modulator, positive, selective; pEC50 8.0; human; PMID 35984707)
2. DL-TBOA (inhibitor, inhibition, non-selective; pKB 6.9; human; PMID 9463476)
3. SYM2081 (inhibitor, inhibition, non-selective; pKB 5.5; human; PMID 9145919)
4. WAY-213613 (inhibitor, inhibition, non-selective; pIC50 7.1; human; PMID 16014807)
5. dihydrokainate (inhibitor, inhibition, non-selective; pKB 5.0; human)
6. threo-3-methylglutamate (inhibitor, inhibition, non-selective; pKB 4.7; human; PMID 9145919)
7. [3H]D-aspartic acid (non-selective; human)
8. [3H]ETB-TBOA (binding, non-selective; pKd 7.8; rat; PMID 17047096)
9. [3H]L-aspartic acid (non-selective; human)
10. [3H]SYM2081 (non-selective; human)